Organism: Pseudomonas aeruginosa PAO1
Location: Cytoplasmic Membrane
General function: transport

## Reactions
iron[periplasm] + H+[periplasm] => iron[cytosol] + H+[cytosol]

## Gene Ontology
Component: membrane
Process: transport

Protein: iron (III)-transport system permease HitB (hitB, PA4688)